A drug

[Properties]
- Formula: C19H23NO3
- Exact mass: 313.1678
- Mol weight: 313.39

[Efficacy]
- Vasodilator (coronary)

The drug described above: Oxyfedrine (INN)
KEGG drug D08321

[Classification]
- Anatomical Therapeutic Chemical (ATC) classification > C CARDIOVASCULAR SYSTEM > C01 CARDIAC THERAPY > C01D VASODILATORS USED IN CARDIAC DISEASES > C01DX Other vasodilators used in cardiac diseases > C01DX03 Oxyfedrine

[Comment]
- ATC code: C01DX03
- Chemical structure group: DG00233

[Cross-references]
- CAS: 15687-41-9
- PubChem: 96025008
- LigandBox: D08321
- NIKKAJI: J9.011E
